Irs1: innate immunity interactions
Curated in InnateDB. Organism: Mus musculus.

- Irs1 interacts with Il4ra (physical association). anti bait coimmunoprecipitation, T-helper 2 cell, PMID 7929391
- Irs1 interacts with Mtor (physical association). coimmunoprecipitation, fibroblast, embryonic fibroblast cell line, PMID 11287630
- Irs1 physically interacts with Ccnd1 (physical interaction; Ccnd1 dna). chromatin immunoprecipitation assays, fibroblast, embryonic fibroblast cell line, PMID 15967802
- Irs1 physically interacts with Ctnnb1 (physical interaction). coimmunoprecipitation, fibroblast, embryonic fibroblast cell line, PMID 15967802
- Irs1 physically interacts with Pik3r1 (physical interaction). coimmunoprecipitation, skeletal muscle, PMID 9988280
- Jak1 interacts with Irs1 (physical association). anti bait coimmunoprecipitation, T-helper 2 cell, PMID 7929391; anti bait coimmunoprecipitation, T cell, lymphoid cell line, PMID 7544789
- Jak2 interacts with Irs1 (physical association). anti bait coimmunoprecipitation, kidney, PMID 7544789
- Mapk8 interacts with Irs1 (physical association). coimmunoprecipitation, fibroblast, embryonic fibroblast cell line, PMID 18932217
- Phosphorylation of Irs1 by Jak3 (phosphorylation reaction; Jak3 as enzyme, Irs1 as enzyme target). protein kinase assay, PMID 7544789
- Phosphorylation of Irs1 by Jak1 (phosphorylation reaction; Jak1 as enzyme, Irs1 as enzyme target). protein kinase assay, PMID 7544789
- Phosphorylation (phosphorylation reaction). in-gel kinase assay, kidney cell line, PMID 11162588; protein kinase assay, kidney cell line, PMID 11162588
- Phosphorylation of Irs1 by Mtor (phosphorylation reaction; Mtor as enzyme, Irs1 as enzyme target). in-gel kinase assay, kidney cell line, PMID 11162588; protein kinase assay, kidney cell line, PMID 11162588
- Phosphorylation (phosphorylation reaction). in-gel kinase assay, B cell, plasmacytoma cell line, PMID 11162588; protein kinase assay, B cell, plasmacytoma cell line, PMID 11162588
- Phosphorylation of Irs1 by RPS6KB1 (phosphorylation reaction; RPS6KB1 as enzyme, Irs1 as enzyme target). in-gel kinase assay, B cell, plasmacytoma cell line, PMID 11162588; protein kinase assay, B cell, plasmacytoma cell line, PMID 11162588
- Phosphorylation of Irs1 by JAK1 (phosphorylation reaction; JAK1 as enzyme, Irs1 as enzyme target). in-gel kinase assay, B cell, plasmacytoma cell line, PMID 11162588